A KEGG ortholog group

## Functional classification
* KEGG Orthology (KO) > Brite Hierarchies > Protein families: genetic information processing > Mitochondrial biogenesis
* Mitochondrial biogenesis > Mitochondrial DNA transcription, translation, and replication factors > Mitochondrial transcription and translation factors > Other mitochondrial DNA transcription and translation factors

Name of this ortholog: mitochondrial transcription rescue factor 1
KEGG ortholog K26186
Symbol: MTRES1

## Genes in model organisms
* Homo sapiens (human): MTRES1
* Mus musculus (house mouse): Mtres1
* Drosophila melanogaster (fruit fly): CG4884
* Rattus norvegicus (rat): Mtres1
* Danio rerio (zebrafish): mtres1

## Cross-references
* GO: 0043023

## References
* Kotrys AV et al. Quantitative proteomics revealed C6orf203/MTRES1 as a factor preventing stress-induced transcription deficiency in human mitochondria. Nucleic Acids Res 47:7502-7517 (2019) doi:10.1093/nar/gkz542
